Organism: Klebsiella variicola (strain 342) (Klebsiella pneumoniae)

Sub-pathway: 5-aminolevulinate from L-glutamyl-tRNA(Glu)
Step 1 of 2: Glutamyl-tRNA reductase, gene hemA (KPK_2068), UniProt B5XW50, EC 1.2.1.70
  (S)-4-amino-5-oxopentanoate + tRNA(Glu) + NADP(+) = L-glutamyl-tRNA(Glu) + NADPH + H(+) [RHEA:12344]
  Evidence for the pathway: by sequence model
Step 2 of 2: Glutamate-1-semialdehyde 2,1-aminomutase, gene hemL (KPK_4564), UniProt B5Y1L5, EC 5.4.3.8
  (S)-4-amino-5-oxopentanoate = 5-aminolevulinate [RHEA:14265]
  Cofactors: pyridoxal 5'-phosphate
  Location: Cytoplasm
  Evidence for the pathway: by sequence model

Sub-pathway: coproporphyrinogen-III from 5-aminolevulinate
Step 2 of 4: Porphobilinogen deaminase, gene hemC (KPK_5374), UniProt B5XYL1, EC 2.5.1.61
  4 porphobilinogen + H2O = hydroxymethylbilane + 4 NH4(+) [RHEA:13185]
  Cofactors: dipyrromethane
  Function: Tetrapolymerization of the monopyrrole PBG into the hydroxymethylbilane pre-uroporphyrinogen in several discrete steps.
  Evidence for the pathway: by sequence model
Step 4 of 4: Uroporphyrinogen decarboxylase, gene hemE (KPK_5295), UniProt B5XYE1, EC 4.1.1.37
  uroporphyrinogen III + 4 H(+) = coproporphyrinogen III + 4 CO2 [RHEA:19865]
  Location: Cytoplasm
  Function: Catalyzes the decarboxylation of four acetate groups of uroporphyrinogen-III to yield coproporphyrinogen-III.
  Evidence for the pathway: by sequence model

Sub-pathway: protoporphyrinogen-IX from coproporphyrinogen-III (O2 route)
Step 1 of 1: Oxygen-dependent coproporphyrinogen-III oxidase, gene hemF (KPK_1358), UniProt B5XVR1, EC 1.3.3.3
  coproporphyrinogen III + O2 + 2 H(+) = protoporphyrinogen IX + 2 CO2 + 2 H2O [RHEA:18257]
  Cofactors: a divalent metal cation
  Location: Cytoplasm
  Evidence for the pathway: by sequence model

Pathway: protoporphyrin-IX biosynthesis (porphyrin-containing compound metabolism) in Klebsiella variicola (strain 342) (Klebsiella pneumoniae).
